One subsystem of Jerby2010_Liver_Metabolism (BioModels MODEL1009150002), a genome-scale metabolic model of an unnamed organism: 19 reactions and 16 genes.

1. nicotinate-nucleotide diphosphorylase (carboxylating), EC 2.4.2.19
   2 H+ + 5-Phospho-alpha-D-ribose 1-diphosphate + Quinolinate -> CO2 + Nicotinate D-ribonucleotide + Diphosphate  (cytoplasm)
   Genes: 23475.1

2. nicotinate-nucleotide adenylyltransferase, EC 2.7.7.1, 2.7.7.18
   ATP + H+ + Nicotinate D-ribonucleotide <-> Deamino-NAD+ + Diphosphate  (cytoplasm)
   Genes: (349565.1) or (23057.2) or (23057.1)

3. NAD synthase (glutamine-hydrolysing), EC 6.3.5.1
   ATP + Deamino-NAD+ + L-Glutamine + H2O -> AMP + L-Glutamate + H+ + NAD+ + Diphosphate  (cytoplasm)
   Genes: 55191.1

4. Deaminido NAD diphosphatase, EC 3.6.1.22, 3.6.1.9
   Deamino-NAD+ + H2O -> AMP + 2 H+ + Nicotinate D-ribonucleotide  (cytoplasm)
   Genes: (5167.1) or (5169.1) or (5168.1)

5. 5'-nucleotidase, EC 3.1.3.-, 3.1.3.5
   H2O + Nicotinate D-ribonucleotide -> Nicotinate D-ribonucleoside + Phosphate  (cytoplasm)
   Genes: 22978.1

6. Nicotinate D-ribonucleotide synthase (ATP), EC 2.7.1.173
   ATP + Nicotinate D-ribonucleoside -> ADP + H+ + Nicotinate D-ribonucleotide  (cytoplasm)

7. nicotinate-nucleotide adenylyltransferase
   ATP + H+ + Nicotinate D-ribonucleotide -> Deamino-NAD+ + Diphosphate  (cytoplasm)
   Genes: (5167.1) or (5169.1) or (5168.1)

8. nicotinate-nucleotide adenylyltransferase, EC 2.7.7.1, 2.7.7.18
   ATP + H+ + Nicotinate D-ribonucleotide -> Deamino-NAD+ + Diphosphate  (nucleus)
   Genes: 64802.1

9. purine-nucleoside phosphorylase, EC 2.4.2, 2.4.2.1
   Phosphate + N-Ribosylnicotinamide <-> H+ + Nicotinamide + alpha-D-Ribose 1-phosphate  (cytoplasm)
   Genes: 4860.1

10. NMN synthetase, EC 2.4.2.12
   H+ + Nicotinamide + 5-Phospho-alpha-D-ribose 1-diphosphate -> NMN + Diphosphate  (cytoplasm)

11. nicotinamide-nucleotide adenylyltransferase
   ATP + H+ + NMN <-> NAD+ + Diphosphate  (cytoplasm)
   Genes: (349565.1) or (23057.1) or (23057.2)

12. Nicotinamide N-methyltransferase, EC 2.1.1.1
   S-Adenosyl-L-methionine + Nicotinamide -> 1-Methylnicotinamide + S-Adenosyl-L-homocysteine  (cytoplasm)
   Genes: 4837.1

13. nucleotide phosphatase, EC 2.4.2.1
   H+ + Nicotinate + alpha-D-Ribose 1-phosphate -> Nicotinate D-ribonucleoside + Phosphate  (cytoplasm)
   Genes: 4860.1

14. NAD nucleosidase, EC 3.2.2.5, 3.2.2.6, 3.5.1.-
   H2O + NAD+ -> ADPribose + H+ + Nicotinamide  (cytoplasm)

15. ribosylnicotinamide kinase, EC 2.7.1.22
   ATP + N-Ribosylnicotinamide -> ADP + H+ + NMN  (cytoplasm)
   Genes: 54981.1

16. NADP nucleosidase,extracellular, EC 3.2.2.6
   H2O + NADP+ -> ADPribose 2'-phosphate + H+ + Nicotinamide  (extracellular)
   Genes: 952.1

17. NAD nucleosidase,extracellular, EC 3.2.2.5, 3.2.2.6, 3.5.1.-
   H2O + NAD+ -> ADPribose + H+ + Nicotinamide  (extracellular)
   Genes: 952.1

18. nicotinamide-nucleotide adenylyltransferase, EC 2.7.7.1, 2.7.7.18
   ATP + H+ + NMN -> NAD+ + Diphosphate  (nucleus)
   Genes: 64802.1

19. NAD(P) transhydrogenase, EC 1.6.1.2, 1.6.1.5
   H+ [cytoplasm] + NADH [mitochondrion] + NADP+ [mitochondrion] <-> H+ [mitochondrion] + NAD+ [mitochondrion] + NADPH [mitochondrion]
   Genes: (23530.2) or (23530.1)

Genes: 23475.1, 64802.1, 55191.1, 4860.1, 349565.1, 23057.2, 23057.1, 4837.1, 22978.1, 54981.1, 952.1, 5167.1, 5169.1, 5168.1, 23530.2, 23530.1

Subsystem: NAD Metabolism